Lymphoid and myeloid cell specification and transdifferentiation (SBML model, repository sybila/biodivine-boolean-models)

Publication: PMID 28584084

Blood cells are derived from a common set of hematopoietic stem cells, which differentiate into more specific progenitors of the myeloid and lymphoid lineages, ultimately leading to differentiated cells. This developmental process is controlled by a complex regulatory network involving cytokines and their receptors, transcription factors, and chromatin remodelers. Using public data and data from our own molecular genetic experiments (quantitative PCR, Western blot, EMSA) or genome-wide assays (RNA-sequencing, ChIP-sequencing), we have assembled a comprehensive regulatory network encompassing the main transcription factors and signaling components involved in myeloid and lymphoid development. Focusing on B-cell and macrophage development, we defined a qualitative dynamical model recapitulating cytokine-induced differentiation of common progenitors, the effect of various reported gene knockdowns, and the reprogramming of pre-B cells into macrophages induced by the ectopic expression of specific transcription factors. The resulting network model can be used as a template for the integration of new hematopoietic differentiation and transdifferentiation data to foster our understanding of lymphoid/myeloid cell-fate decisions.

Compartments: extracellular; cytosol

Species
- Csf1: symbol S_2; in extracellular; fixed. Uniprot ID: P09603 Protein: Macrophage colony-stimulating factor 1 Gene: CSF1
- IL7: symbol S_3; in extracellular; fixed. Uniprot ID: P13232 Protein: Interleukin-7 Gene: IL7
- IL7r_activated: symbol S_1; in cytosol; initial 0; levels 0-1. Uniprot ID: P16871 Protein: Interleukin-7 receptor subunit alpha Gene: IL7R Activated from of IL7R
- Id2: symbol S_4; in cytosol; initial 0; levels 0-1. Uniprot ID: Q02363 Protein: DNA-binding protein inhibitor ID-2 Gene: ID2
- E2A_gene: symbol S_5; in cytosol; initial 0; levels 0-1. Uniprot ID: P15923 Protein: Transcription factor E2-alpha Gene: TCF3
- Ebf1_gene: symbol S_6; in cytosol; initial 0; levels 0-1. Uniprot ID: Q9UH73 Protein: Transcription factor COE1 Gene: EBF1
- Ebf1: symbol S_7; in cytosol; initial 0; levels 0-1. Uniprot ID: Q9UH73 Protein: Transcription factor COE1 Gene: EBF1
- Cebpb: symbol S_8; in cytosol; initial 0; levels 0-1. Uniprot ID: P17676 Protein Name: CCAAT/enhancer-binding protein beta Gene: CEBPB
- Foxo1: symbol S_9; in cytosol; initial 0; levels 0-1. Uniprot ID: Q12778 Protein: Forkhead box protein O1 Gene: FOXO1
- Mef2c: symbol S_10; in cytosol; initial 0; levels 0-1. Uniprot ID: Q06413 Protein: Myocyte-specific enhancer factor 2C Gene: MEF2C
- Cebpa: symbol S_11; in cytosol; initial 0; levels 0-1. Uniprot ID: P49715 Protein Name: CCAAT/enhancer-binding protein alpha Gene Name: CEBPA Refers to the activated from of the gene.
- E2A: symbol S_12; in cytosol; initial 0; levels 0-1. Uniprot ID: P15923 Protein: Transcription factor E2-alpha Gene: TCF3
- Gfi1: symbol S_13; in cytosol; initial 0; levels 0-1. Uniprot ID: Q99684 Protein: Zinc finger protein Gfi-1 Gene: GFI1
- Flt3: symbol S_14; in cytosol; initial 0; levels 0-1. Uniprot ID: P36888 Protein: Receptor-type tyrosine-protein kinase FLT3 Gene: FLT3
- Csf1r: symbol S_15; in cytosol; initial 0; levels 0-1. Uniprot ID: P07333 Protein: Macrophage colony-stimulating factor 1 receptor Gene: CSF1R
- Ikzf1: symbol S_16; in cytosol; initial 0; levels 0-1. Uniprot ID: Q13422 Protein: DNA-binding protein Ikaros Gene: IKZF1
- Ets1: symbol S_17; in cytosol; initial 0; levels 0-1. Uniprot ID: P14921 Protein: Protein C-ets-1 Gene: ETS1
- Cebpa_gene: symbol S_18; in cytosol; initial 0; levels 0-1. Uniprot ID: P49715 Protein Name: CCAAT/enhancer-binding protein alpha Gene Name: CEBPA
- Pax5_gene: symbol S_19; in cytosol; initial 0; levels 0-1. Uniprot ID: Q02548 Protein: Paired box protein Pax-5 Gene: PAX5
- Pax5: symbol S_20; in cytosol; initial 0; levels 0-1. Uniprot ID: Q02548 Protein: Paired box protein Pax-5 Gene: PAX5 Activated form of Pax5 gene
- Cd19: symbol S_21; in cytosol; initial 0; levels 0-1. Uniprot ID: P15391 Protein: B-lymphocyte antigen CD19 Gene: CD19 Refers to the activated form of the gene.
- IL7r: symbol S_22; in cytosol; initial 0; levels 0-1. Uniprot ID: P16871 Protein: Interleukin-7 receptor subunit alpha Gene: IL7R
- Spi1_2: symbol S_23; in cytosol; initial 0; levels 0-1. Uniprot ID: P17947 Protein: Transcription factor PU.1 Gene: SPI1
- Mac1: symbol S_24; in cytosol; initial 0; levels 0-1. Uniprot ID: P11215 Protein: Integrin alpha-M Gene: ITGAM Activated from of the Mac1 gene
- Egr1: symbol S_25; in cytosol; initial 0; levels 0-1. Uniprot ID: P18146 Protein: Early growth response protein 1 Gene: EGR1
- Spi1: symbol S_26; in cytosol; initial 0; levels 0-1. Uniprot ID: P17947 Protein: Transcription factor PU.1 Gene: SPI1
- Pax5_protein_active: symbol S_27; in cytosol; initial 0; levels 0-1. Uniprot ID: Q02548 Protein: Paired box protein Pax-5 Gene: PAX5
- Runx1: symbol S_28; in cytosol; initial 0; levels 0-1. Uniprot ID: Q01196 Protein: Runt-related transcription factor 1 Gene: RUNX1
- Csf1r_activated: symbol S_29; in cytosol; initial 0; levels 0-1. Uniprot ID: P07333 Protein: Macrophage colony-stimulating factor 1 receptor Gene: CSF1R Activated form of CSF1R
- Mac1_gene: symbol S_30; in cytosol; initial 0; levels 0-1. Uniprot ID: P11215 Protein: Integrin alpha-M Gene: ITGAM
- CD19_gene: symbol S_31; in cytosol; initial 0; levels 0-1. Uniprot ID: P15391 Protein: B-lymphocyte antigen CD19 Gene: CD19
- E2A_protein_active: symbol S_32; in cytosol; initial 0; levels 0-1. Uniprot ID: P15923 Protein: Transcription factor E2-alpha Gene: TCF3
- Foxo1_gene: symbol S_33; in cytosol; initial 0; levels 0-1. Uniprot ID: Q12778 Protein: Forkhead box protein O1 Gene: FOXO1

Logical rules
- IL7r_activated: level 1 if S_3 = 1 and S_22 = 1; otherwise 0
   inputs: IL7 (activates), IL7r (activates)
   IL7 and IL7r activate IL7r_activated.
- Id2: level 1 if S_8 = 1 and not (S_13 = 1) and not (S_7 = 1) and S_26 = 1 and S_11 = 1; otherwise 0
   inputs: Gfi1 (activates), Spi1 (activates), Cebpb (activates), Cebpa (activates), Ebf1 (activates)
   Cebpb, Cebpa and Spi1 activate, unless Ebf1 and Gfi1 are active.
- E2A_gene: level 1 if S_16 = 1 and S_26 = 1 or S_16 = 1 and S_7 = 1 and S_27 = 1; otherwise 0
   inputs: Spi1 (activates), Ikzf1 (activates), Ebf1 (activates), Pax5_protein_active (activates)
   Ikzf1, Ebf1 and Pax5_protein_active activate E2A_gene. Ikzf1 and Spi1 activates E2A_gene.
- Ebf1_gene: level 1 if S_32 = 1 and S_17 = 1 and S_7 = 1 and S_9 = 1 and S_27 = 1 and (not (S_8 = 1) or not (S_11 = 1)) or S_32 = 1 and S_26 = 1 and S_17 = 1 and S_1 = 1 and S_28 = 1 and S_9 = 1 and (not (S_8 = 1) or not (S_11 = 1)); otherwise 0
   inputs: Ets1 (activates), Spi1 (activates), IL7r_activated (activates), Cebpb (activates), Cebpa (activates), E2A_protein_active (activates), Ebf1 (activates), Runx1 (activates), Foxo1 (activates), Pax5_protein_active (activates)
   E2A_protein_active along iwth Ebf1, Ets1, Foxo1 and Pax5_protein_active activate Ebf1_gene, unless Cebpa or Cebpb are active.
- Ebf1: level 1 if S_6 = 1; otherwise 0
   inputs: Ebf1_gene (activates)
   Ebf1_gene activates Ebf1.
- Cebpb: level 1 if S_23 = 1 and (S_8 = 1 or S_11 = 1); otherwise 0
   inputs: Cebpb (activates), Cebpa (activates), Spi1_2 (activates)
   Spi1_2 and Cebpa or Cebpb activate Cebpb.
- Foxo1: level 1 if S_12 = 1; otherwise 0
   inputs: Cebpa (inhibits), E2A (activates)
   E2A activates Foxo1, unless Cebpa is active.
- Mef2c: level 1 if S_26 = 1 and (not (S_8 = 1) or not (S_11 = 1)); otherwise 0
   inputs: Spi1 (activates), Cebpb (activates), Cebpa (activates)
   Spi1 activates Mef2c, unless Cebpa or Cebpb are active.
- Cebpa: level 1 if S_11 = 1 or S_18 = 1; otherwise 0
   inputs: Cebpa_gene (activates), Cebpa (activates)
   Cebpa or Cebpa_gene activate Cebpa.
- E2A: level 1 if S_5 = 1; otherwise 0
   inputs: E2A_gene (activates)
   E2A_gene activates E2A.
- Gfi1: level 1 if S_11 = 1 and not (S_25 = 1) or S_27 = 1 or S_16 = 1 and not (S_25 = 1); otherwise 0
   inputs: Egr1 (activates), Cebpa (activates), Ikzf1 (activates), Pax5_protein_active (activates)
   Pax5_protein_active activates Gfi1. Ikzf1 or Cebpa activate Gfi1, unless Egr1 is active.
- Flt3: level 1 if S_26 = 1 and not (S_27 = 1) and S_16 = 1; otherwise 0
   inputs: Spi1 (activates), Ikzf1 (activates), Pax5_protein_active (activates)
   Spi1 and Ikzf1 activate Flt3, unless Pax5_protein_active.
- Csf1r: level 1 if S_26 = 1 and not (S_27 = 1); otherwise 0
   inputs: Spi1 (activates), Pax5_protein_active (activates)
   Spi1 activates Csf1r unless Pax5_protein_active.
- Ikzf1: level 1 if S_10 = 1 or S_27 = 1; otherwise 0
   inputs: Mef2c (activates), Pax5_protein_active (activates)
   Mef2c or Pax5_protein_active activate Ikzf1.
- Ets1: level 1 if S_32 = 1; otherwise 0
   inputs: E2A_protein_active (activates)
   E2A_protein_active activates Ets1.
- Cebpa_gene: level 1 if S_26 = 1 and S_28 = 1 and not (S_9 = 1); otherwise 0
   inputs: Spi1 (activates), Runx1 (activates), Foxo1 (activates)
   Spi1 and Runx1 activates Cebpa_gene, unless Foxo1 is active.
- Pax5_gene: level 1 if S_7 = 1 and (not (S_8 = 1) or not (S_11 = 1)); otherwise 0
   inputs: Cebpb (activates), Cebpa (activates), Ebf1 (activates)
   Ebf1 activates Pax5_gene, unless Cebpa or Cebpb are active.
- Pax5: level 1 if S_19 = 1; otherwise 0
   inputs: Pax5_gene (activates)
   Pax5_gene activates Pax5.
- Cd19: level 1 if S_31 = 1; otherwise 0
   inputs: CD19_gene (activates)
   CD19_gene activates Cd19.
- IL7r: level 1 if S_7 = 1 and S_9 = 1 and (not (S_8 = 1) or not (S_11 = 1)) or S_26 = 1 and S_10 = 1 and (not (S_8 = 1) or not (S_11 = 1)); otherwise 0
   inputs: Spi1 (activates), Cebpb (activates), Mef2c (activates), Cebpa (activates), Ebf1 (activates), Foxo1 (activates)
   Ebf1 and Foxo1 activate IL7r, unless Cebpa or Cebpb are active. Spi1 and Mef2c activate IL7r, unless Cebpa or Cebpb are active.
- Spi1_2: level 1 if S_28 = 1 and S_26 = 1 and (not (S_16 = 1) and not (S_9 = 1) or not (S_13 = 1)) or S_28 = 1 and S_26 = 1 and S_29 = 1 and (S_8 = 1 or S_11 = 1); otherwise 0
   inputs: Gfi1 (activates), Spi1 (activates), Cebpb (activates), Cebpa (activates), Ikzf1 (activates), Csf1r_activated (activates), Runx1 (activates), Foxo1 (activates)
   Runx1, Cs1lr_activated, Spi1 and Cebpa or Cebpb activate Spi1_2. Runx1 and Spi1 activate Spi1_2, unless Gfi1 or Foxo1 and Ikzf1 are active.
- Mac1: level 1 if S_30 = 1; otherwise 0
   inputs: Mac1_gene (activates)
   Mac1_gene activates Mac1.
- Egr1: level 1 if S_27 = 1 or S_26 = 1 and not (S_13 = 1) or S_23 = 1; otherwise 0
   inputs: Gfi1 (activates), Spi1 (activates), Spi1_2 (activates), Pax5_protein_active (activates)
   Pax5_protein_active or Spi1_2 activate Egr1. Spi1 activates Egr1, unless Gfi1 is active.
- Spi1: level 1 if S_9 = 1 and S_16 = 1 and S_7 = 1 and (not (S_26 = 1) or not (S_28 = 1)) or S_26 = 1 and S_28 = 1 and (not (S_11 = 1) and not (S_29 = 1) or not (S_8 = 1) and not (S_29 = 1) or S_13 = 1) or S_26 = 1 and S_28 = 1 and S_16 = 1 and not (S_9 = 1); otherwise 0
   inputs: Gfi1 (activates), Spi1 (activates), Cebpb (activates), Cebpa (activates), Ikzf1 (activates), Csf1r_activated (activates), Ebf1 (activates), Runx1 (activates), Foxo1 (activates)
   Spi1 and Runx1 and (Gfi1 or not Cepbb and not Csf1r_activated or not Cebpa and not Csf1r_activated) activate Spi1. Foxo1, Ebf1 and Ikzf1 activate Spi1, unless Runx1 or Spi1 are active. Spi1, Runx1, Ikzf1 and not Foxo1 activate Spi1.
- Pax5_protein_active: level 1 if S_20 = 1 and not (S_4 = 1); otherwise 0
   inputs: Id2 (activates), Pax5 (activates)
   Pax5 activates Pax5_protein_active, unless Id2 is active.
- Runx1: level 1 if S_26 = 1; otherwise 0
   inputs: Spi1 (activates)
   Spi1 activates Runx1.
- Csf1r_activated: level 1 if S_15 = 1 and S_2 = 1; otherwise 0
   inputs: Csf1r (activates), Csf1 (activates)
   Csf1r and Csf1 activates Csf1r_activated.
- Mac1_gene: level 1 if S_26 = 1; otherwise 0
   inputs: Spi1 (activates)
   Spi1 activates Mac1_gene.
- CD19_gene: level 1 if S_27 = 1 and not (S_11 = 1); otherwise 0
   inputs: Cebpa (activates), Pax5_protein_active (activates)
   Pax5_protein_active activates the Cd19_gene, unless Cebpa is active.
- E2A_protein_active: level 1 if S_12 = 1 and not (S_4 = 1); otherwise 0
   inputs: Id2 (activates), E2A (activates)
   E2A activates E2A_protein_active, unless Id2 is active.
- Foxo1_gene: level 1 if S_32 = 1 and (not (S_8 = 1) or not (S_11 = 1)); otherwise 0
   inputs: Cebpb (activates), Cebpa (activates), E2A_protein_active (activates)
   E2A_protein_active activates Foxo1_gene, unless Cebpa or Cebpb is active.